Relations of Homo sapiens SLC25A23 in Comparative Toxicogenomics Database, through Pathway Commons
Gene-to-gene relations here were derived automatically, often by joining two papers through a shared chemical. They need not mean that one gene acts on the other.

SLC25A23 has its expression controlled by NOG [PMID 27188386].
SLC25A23 is affected by 5-fluorouracil [PMID 16584549]; Copper [PMID 20971185]; Delta(9)-tetrahydrocannabinol [PMID 29691375]; N(alpha)-methyl-L-tryptophan [PMID 31054353]; Resveratrol [PMID 23557933]; acrylamide [PMID 32763439]; atrazine [PMID 22378314]; benzo[a]pyrene [PMID 26238291]; cocaine [PMID 16710320]; copper(II) sulfate [PMID 19549813]; cyclosporin A [PMID 24907557]; dicrotophos [PMID 28302478]; dorsomorphin [PMID 27188386]; doxorubicin [PMID 29803840]; gallic acid [PMID 34408198]; heroin [PMID 16710320]; hydrogen peroxide [PMID 20044591]; lead(0) [PMID 28903495]; methyl methanesulfonate [PMID 23649840]; methylmercury chloride [PMID 28001369]; nickel atom [PMID 25583101]; p-chloromercuribenzoic acid [PMID 26272509, 27188386]; paracetamol [PMID 25704631]; silicon dioxide [PMID 25895662]; sunitinib [PMID 31533062].
SLC25A23 is affected by thimerosal [PMID 27188386]; tunicamycin [PMID 22378314]; valproic acid [PMID 21427059, 23179753, 27188386].